FMP52 (SGD:S000000806)
GO-CAM causal activity model. Organism: Saccharomyces cerevisiae S288C.

Annotated activities:
- FMP52 has no recorded biological process [no data found: GO_REF:0000015]
- FMP52 has no recorded molecular function [no data found: GO_REF:0000015]
Other statements:
- FMP52 (located in endoplasmic reticulum) [high throughput direct assay: PMID 14562095]
- FMP52 (located in mitochondrial outer membrane) [high throughput direct assay: PMID 16407407]
- FMP52 (located in mitochondrion) [high throughput direct assay: PMID 14576278]